MNXR170540: reaction in the MetaNetX namespace

Reaction: GDP + H(+) + a mannosylinositol-1-phosphoceramide = GDP-alpha-D-mannose + an inositol-1-phosphodihydroceramide
Mass and charge balanced.
Compounds:
- GDP (MNXM1103285; chebi:58189), C10H12N5O11P2, charge -3, SMILES NC1=NC2=C(N=CN2[C@@H]2O[C@H](COP(=O)([O-])OP(=O)([O-])[O-])[C@@H](O)[C@H]2O)C(=O)N1
- H(+) (MNXM1; mnx:PROTON), H, charge 1, SMILES [H+]
- a mannosylinositol-1-phosphoceramide (MNXM742244; chebi:139065), C17H29NO16P*2, charge -1, SMILES [*]C[C@@H](O)[C@H](COP(=O)([O-])O[C@@H]1[C@H](O)[C@H](O)[C@@H](O)[C@H](O)[C@H]1OC1O[C@H](CO)[C@@H](O)[C@H](O)[C@@H]1O)NC([*])=O
- GDP-alpha-D-mannose (MNXM1104188; chebi:57527), C16H23N5O16P2, charge -2, SMILES NC1=NC2=C(N=CN2[C@@H]2O[C@H](COP(=O)([O-])OP(=O)([O-])O[C@H]3O[C@H](CO)[C@@H](O)[C@H](O)[C@@H]3O)[C@@H](O)[C@H]2O)C(=O)N1
- an inositol-1-phosphodihydroceramide (MNXM742241; chebi:139052), C11H19NO11P*2, charge -1, SMILES [*]C[C@@H](O)[C@H](COP(=O)([O-])O[C@@H]1[C@H](O)[C@H](O)[C@@H](O)[C@H](O)[C@H]1O)NC([*])=O

The same reaction in each source database:
- Rhea 55600: an inositol-1-phosphodihydroceramide + GDP-alpha-D-mannose = a mannosylinositol-1-phosphoceramide + GDP + H(+)
